A model for Grk1-mediated photoreceptor cell death
Effect of G Protein–Coupled Receptor Kinase 1 (Grk1) Overexpression on Rod Photoreceptor Cell Viability. Tiffany Whitcomb, et al. Invest Ophthalmol Vis Sci. 2010 Mar;51(3):1728-1737. PMC2868427, F8

A model for Grk1-mediated photoreceptor cell death. Phototransduction pathways in dark, low, and intense light in model WT and Grk1+ photoreceptors are illustrated. In the absence of light, the light-dependent pathways including transducin-dependent visual signaling and Grk1-mediated deactivation are both quiescent, regardless of the levels of Grk1. In low light, both light-dependent pathways become stimulated with increased rhodopsin flow through both activation and deactivation channels. In this state, biased flow toward the deactivation pathway has little impact on photoreceptor integrity and may actually be protective. In intense light, the differential flow of signal through the Grk1-mediated deactivation pathway becomes a liability acting as a transducin-independent cell death pathway. Dashed arrows: subnormal flux through a pathway below that expected of the WT levels. Progressively bolder solid arrows: increased flux over those in the WT state.

Automatic matches of the figure's words to Homo sapiens gene names (unchecked): LRP5, TNFSF14, GRK1
